Curated chemical-gene interactions, Comparative Toxicogenomics Database
Organism: Homo sapiens

The compound results in increased activity of protein:
- FOS, MAPK1, MAPK3, NFKB1 (PMID 11675405)

The compound results in increased expression of protein:
- CXCL8 (PMID 16819191)
- TNF (PMID 11675405)

The compound results in increased expression of mRNA:
- TNF (PMID 11675405)

Interactions in context:
- ADRB2 protein affects the reaction [the compound results in increased expression of TNF mRNA] (PMID 11675405)
- ADRB2 protein promotes the reaction [the compound results in increased activity of MAPK1 protein] (PMID 11675405)
- ADRB2 protein promotes the reaction [the compound results in increased activity of MAPK3 protein] (PMID 11675405)
- ADRB2 protein results in decreased susceptibility to the compound (PMID 11675405)
- Curcumin inhibits the reaction [the compound results in increased expression of CXCL8 protein] (PMID 16819191)
- Curcumin inhibits the reaction [IL1B protein promotes the reaction [the compound binds to globotriaosylceramide]] (PMID 16819191)
- IL1B protein promotes the reaction [the compound binds to globotriaosylceramide] (PMID 16819191)
- TNF protein promotes the reaction [IL1B protein promotes the reaction [the compound binds to globotriaosylceramide]] (PMID 16819191)
- Colforsin inhibits the reaction [the compound results in increased activity of MAPK1 protein] (PMID 11675405)
- ICI 118551 inhibits the reaction [Terbutaline inhibits the reaction [the compound results in increased expression of MAPK1 protein]] (PMID 11675405)
- KT 5720 inhibits the reaction [Terbutaline inhibits the reaction [the compound results in increased expression of MAPK1 protein]] (PMID 11675405)
- N-(2-(4-bromocinnamylamino)ethyl)-5-isoquinolinesulfonamide inhibits the reaction [Terbutaline inhibits the reaction [the compound results in increased expression of MAPK1 protein]] (PMID 11675405)
- Terbutaline inhibits the reaction [the compound results in increased activity of MAPK1 protein] (PMID 11675405)
- Colforsin inhibits the reaction [the compound results in increased activity of MAPK3 protein] (PMID 11675405)
- ICI 118551 inhibits the reaction [Terbutaline inhibits the reaction [the compound results in increased expression of MAPK3 protein]] (PMID 11675405)
- KT 5720 inhibits the reaction [Terbutaline inhibits the reaction [the compound results in increased expression of MAPK3 protein]] (PMID 11675405)
- N-(2-(4-bromocinnamylamino)ethyl)-5-isoquinolinesulfonamide inhibits the reaction [Terbutaline inhibits the reaction [the compound results in increased expression of MAPK3 protein]] (PMID 11675405)
- Terbutaline inhibits the reaction [the compound results in increased activity of MAPK3 protein] (PMID 11675405)
- 2-(2-amino-3-methoxyphenyl)-4H-1-benzopyran-4-one inhibits the reaction [the compound results in increased activity of NFKB1 protein] (PMID 11675405)
- Terbutaline inhibits the reaction [the compound results in increased activity of NFKB1 protein] (PMID 11675405)
- 2-(2-amino-3-methoxyphenyl)-4H-1-benzopyran-4-one inhibits the reaction [the compound results in increased expression of TNF protein] (PMID 11675405)
- Colforsin inhibits the reaction [the compound results in increased expression of TNF mRNA] (PMID 11675405)
- Curcumin inhibits the reaction [TNF protein promotes the reaction [the compound binds to globotriaosylceramide]] (PMID 16819191)
- ICI 118551 inhibits the reaction [Terbutaline inhibits the reaction [the compound results in increased expression of TNF protein]] (PMID 11675405)
- KT 5720 inhibits the reaction [Terbutaline inhibits the reaction [the compound results in increased expression of TNF mRNA]] (PMID 11675405)
- N-(2-(4-bromocinnamylamino)ethyl)-5-isoquinolinesulfonamide inhibits the reaction [Terbutaline inhibits the reaction [the compound results in increased expression of TNF protein]] (PMID 11675405)
- SB 203580 inhibits the reaction [the compound results in increased expression of TNF protein] (PMID 11675405)
- Terbutaline inhibits the reaction [the compound results in increased expression of TNF mRNA] (PMID 11675405)
- Terbutaline inhibits the reaction [the compound results in increased expression of TNF protein] (PMID 11675405)
- TNF protein promotes the reaction [the compound binds to globotriaosylceramide] (PMID 16819191)

Compound: Shiga Toxin (MeSH D022621)
